superpathway of gibberellin GA12 biosynthesis (MetaCyc pathway)

14 reactions in ModelSEED biochemistry, ordered through shared intermediates.

1. Geranylgeranyl diphosphate => Copalyl diphosphate
  ent-Copalyl-diphosphate lyase, rxn01490; EC 5.5.1.13
2. Copalyl diphosphate <=> PPi + ent-Kaurene
  ent-Copalyl-diphosphate diphosphate-lyase, rxn03452; EC 4.2.3.19
3. NADPH + O2 + H+ + ent-Kaurene => H2O + NADP + Kaurenol
  ent-kaur-16-ene,NADPH:oxygen oxidoreductase (hydroxylating), rxn04165; EC 1.14.13.78
4. NADPH + O2 + H+ + Kaurenol => 2 H2O + NADP + Kaurenal
  ent-Kaur-16-ene,NADPH:oxygen oxidoreductase (hydroxylating), rxn04166; EC 1.14.13.78
5. NADPH + O2 + Kaurenal => H2O + NADP + Kaurenic acid
  ent-Kaur-16-ene,NADPH:oxygen oxidoreductase (hydroxylating), rxn04167; EC 1.14.13.78
6. NADPH + O2 + H+ + Kaurenic acid => H2O + NADP + (-)-Kaur-16-en-7beta-ol-19-oic acid
  ent-Kaur-16-en-19-oate,NADPH:oxygen oxidoreductase (hydroxylating), rxn04168; EC 1.14.13.79
7. NADPH + O2 + H+ + (-)-Kaur-16-en-7beta-ol-19-oic acid => 2 H2O + NADP + Gibberellin A12 aldehyde
  ent-Kaur-16-en-19-oate,NADPH:oxygen oxidoreductase (hydroxylating), rxn04169; EC 1.14.13.79
8. NADPH + O2 + Gibberellin A12 aldehyde => H2O + NADP + Gibberellin A12
  ent-Kaur-16-en-19-oate,NADPH:oxygen oxidoreductase (hydroxylating), rxn04171; EC 1.14.13.79
9. O2 + Kaurenal + Reduced flavin <=> H2O + 2 H+ + Kaurenic acid + Flavin
  ent-kaur-16-ene,NADPH:oxygen oxidoreductase (hydroxylating), rxn41106
10. O2 + Kaurenic acid + Reduced flavin <=> H2O + H+ + (-)-Kaur-16-en-7beta-ol-19-oic acid + Flavin
  ent-kaurenoate monooxygenase, rxn45411
11. O2 + (-)-Kaur-16-en-7beta-ol-19-oic acid + Reduced flavin <=> 2 H2O + H+ + Gibberellin A12 aldehyde + Flavin
  ent-7alpha-hydroxykaur-16-en-19-oate monooxygenase, rxn46597
12. O2 + Gibberellin A12 aldehyde + Reduced flavin <=> H2O + 2 H+ + Gibberellin A12 + Flavin
  GA12-aldehyde monooxygenase, rxn48426
13. O2 + ent-Kaurene + Reduced flavin <=> H2O + H+ + Kaurenol + Flavin
  ent-kaur-16-ene,NADPH:oxygen oxidoreductase (hydroxylating), rxn44835
14. O2 + Kaurenol + Reduced flavin <=> 2 H2O + H+ + Kaurenal + Flavin
  ent-kaur-16-ene,NADPH:oxygen oxidoreductase (hydroxylating), rxn45578

Classes: Gibberellin and Gibberellin Precursor Biosynthesis; Diterpenoid Biosynthesis; Plant Hormone Biosynthesis; Hormone Biosynthesis; Terpenoid Biosynthesis; Secondary Metabolite Biosynthesis

Contained in: superpathway of gibberellin biosynthesis

Contains: ent-kaurene biosynthesis I; GA12 biosynthesis